Text mining of the figure suggests these Homo sapiens genes: AN, RHOA, CDC42, CDK5, CD44
Text mining of the figure suggests these Mus musculus genes: ac, Rhoa, Cdc42, Cdk5, Cd44

Caption: Schematic representations of 5-HT7R signaling pathways. Summary of the Gs-mediated signaling pathway is shown on the left side and the G12-mediated signaling pathway which influences neuronal morphological alterations is depicted on the right side.
Paper: Modulation of Serotonin Receptors in Neurodevelopmental Disorders: Focus on 5-HT7 Receptor. Jieon Lee, et al. Molecules. 2021 Jun;26(11):3348. PMC8199608, F1
Pathway figure: Serotonin Receptors in Neurodevelopmental Disorders: Focus on 5-HT7 Receptor
